Conversion of beta-carotene to canthaxanthin via echinenone: reactions of human microbiome metabolites

Source: MiMeDB, the Microbial Metabolites Database

Reactions (main precursor => main product):
beta-Carotene => Echinenone; enzyme: Beta-carotene ketolase; found in 2 microbes, among them Paracoccus sp. N81106; source RHEA
Echinenone => Canthaxanthin; enzyme: Beta-carotene ketolase; found in 2 microbes, among them Paracoccus sp. N81106; source RHEA